Relations of Homo sapiens ACD in PhosphoSitePlus, through Pathway Commons

ACD has its phosphorylation controlled by NEK6 [PMID 27396482].